Text mining of the figure suggests these Homo sapiens genes: CGAS, CD8A, CD8B, RASA1, RGS6, STING1, IFNA1

Caption: The cGAS–STING pathway in cancer. (A) In certain cancers, the cGAS–STING pathway induces autophagy-dependent cell death to limit the transformation of normal cells into cancerous cells. (B) The cGAS–STING pathway inhibits the growth of certain cancer cells by inducing the secretion of anti-proliferative molecules that promote senescence. (C) In specific cancers, 2′3′-cGAMP from the cancer cells enters the cytosol of DCs through the gap junction or TEX, activating STING to produce type-I IFN. The type-I IFN from the DCs then cross-primes CD8+ T cells to eliminate tumorigenic cells. (D) Within some cancers, 2′3′-cGAMP from the cancer cells is transferred into non-tumor bystander cells via the gap junction and activates STING, resulting in the recruitment of NK cells to restrain tumor growth. (E) In the case of certain cancer cells, chemical treatments cause the introduction of damaged DNA into the cytosol. This damaged DNA further engages the cGAS–STING pathway, inducing the secretion of DMBA to facilitate inflammation and maintain the tumor microenvironment. (F) STING activation also occurs after 2′3′-cGAMP from specific cancer cells are trafficked to astrocytes via the gap junction. The activated STING in the astrocytes promotes STAT1 and NF-κB production, further facilitating the development of metastatic cancer cells. (G) The loss of function of cGAS or STING leads to immunosuppression in cancer cells due to the hindered production of type-I IFN and other cytokines. Abbreviations: TEX, tumor-derived exosomes; DCs, infiltrating dendritic cells; NK cells, natural killer cells; DMBA, 7, 12-dimethylbenz(a)anthracene; cGAS–STING, cyclic GMP-AMP synthase-stimulator of interferon genes; 2′3′-cGAMP, 2′3′-cGMP-AMP; type-I IFN, type-I interferon
Paper: Significance of the cGAS-STING Pathway in Health and Disease. Jinglin Zhou, et al. Int J Mol Sci. 2023 Sep;24(17). PMC10487967, F4
Pathway figure: CGAS–STING pathway in cancer
